Causal activity model. Organism: Saccharomyces cerevisiae S288C.

1. dimethylallyltranstransferase activity, enabled by ERG20 [GO_REF:0000123]
   isopentenyl diphosphate(3-) + prenyl diphosphate(3-) => diphosphoric acid + geranyl diphosphate(3-) [GO_REF:0000123]
   occurs in: cytosol [GO_REF:0000123]
   part of: ubiquinone biosynthetic process [GO_REF:0000123]
   provides input for step 2 (ERG20 (2E,6E)-farnesyl diphosphate synthase activity) [GO_REF:0000123]
2. (2E,6E)-farnesyl diphosphate synthase activity, enabled by ERG20 [GO_REF:0000123]
   isopentenyl diphosphate(3-) + geranyl diphosphate(3-) => 2-trans,6-trans-farnesyl diphosphate(3-) + diphosphoric acid [GO_REF:0000123]
   occurs in: cytosol [GO_REF:0000123]
   part of: ubiquinone biosynthetic process [GO_REF:0000123]
   provides input for step 3 (BTS1 geranylgeranyl diphosphate synthase activity) [GO_REF:0000123]
3. geranylgeranyl diphosphate synthase activity, enabled by BTS1 [GO_REF:0000123]
   isopentenyl diphosphate(3-) + 2-trans,6-trans-farnesyl diphosphate(3-) => diphosphoric acid + 2-trans,6-trans,10-trans-geranylgeranyl diphosphate(3-) [GO_REF:0000123]
   occurs in: cytosol [GO_REF:0000123]
   part of: ubiquinone biosynthetic process [GO_REF:0000123]
   is causally upstream of step 5 (COQ1 activity) [GO_REF:0000123]
4. geranylfarnesyl diphosphate synthase activity
   isopentenyl diphosphate(3-) + 2-trans,6-trans,10-trans-geranylgeranyl diphosphate(3-) => diphosphoric acid + all-trans-pentaprenyl diphosphate(3-) [GO_REF:0000123]
   occurs in: cytosol [GO_REF:0000123]
   part of: ubiquinone biosynthetic process [GO_REF:0000123]
5. activity of COQ1 [GO_REF:0000123]
   isopentenyl diphosphate(3-) + all-trans-pentaprenyl diphosphate(3-) => diphosphoric acid + all-trans-hexaprenyl diphosphate(3-) [GO_REF:0000123]
   occurs in: cytosol [GO_REF:0000123]
   part of: ubiquinone biosynthetic process [GO_REF:0000123]
   provides input for step 13 (COQ2 4-hydroxybenzoate polyprenyltransferase activity) [GO_REF:0000123]
6. chorismate lyase activity
   chorismate(2-) => pyruvate + 4-hydroxybenzoic acid [GO_REF:0000123]
   occurs in: cytosol [GO_REF:0000123]
   part of: ubiquinone biosynthetic process [GO_REF:0000123]
7. 
   L-tyrosine zwitterion => ammonia + 3-(4-hydroxyphenyl)pyruvate [GO_REF:0000123]
   occurs in: cytosol [GO_REF:0000123]
   part of: ubiquinone biosynthetic process [GO_REF:0000123]
8. 
   hydron + 3-(4-hydroxyphenyl)pyruvate + NADH(2-) => (R)-3-(4-hydroxyphenyl)lactate + NAD(1-) [GO_REF:0000123]
   occurs in: cytosol [GO_REF:0000123]
   part of: ubiquinone biosynthetic process [GO_REF:0000123]
9. 
   (R)-3-(4-hydroxyphenyl)lactate => trans-4-coumarate + water [GO_REF:0000123]
   occurs in: cytosol [GO_REF:0000123]
   part of: ubiquinone biosynthetic process [GO_REF:0000123]
10. 4-coumarate-CoA ligase activity
   trans-4-coumarate + ATP(4-) + coenzyme A(4-) => 4-coumaroyl-CoA + diphosphoric acid + adenosine 5'-monophosphate(2-) [GO_REF:0000123]
   occurs in: cytosol [GO_REF:0000123]
   part of: ubiquinone biosynthetic process [GO_REF:0000123]
11. 
   water + 4-coumaroyl-CoA + coenzyme A(4-) + NAD(1-) => hydron + acetyl-CoA(4-) + 4-hydroxybenzoyl-CoA(4-) + NADH(2-) [GO_REF:0000123]
   occurs in: cytosol [GO_REF:0000123]
   part of: ubiquinone biosynthetic process [GO_REF:0000123]
12. 
   acetyl-CoA(4-) + 4-hydroxybenzoyl-CoA(4-) => 4-hydroxybenzoic acid [GO_REF:0000123]
   occurs in: cytosol [GO_REF:0000123]
   part of: ubiquinone biosynthetic process [GO_REF:0000123]
13. 4-hydroxybenzoate polyprenyltransferase activity, enabled by COQ2 [GO_REF:0000123]
   4-hydroxybenzoic acid + all-trans-hexaprenyl diphosphate(3-) => diphosphoric acid + 4-hydroxy-3-all-trans-hexaprenylbenzoate [GO_REF:0000123]
   occurs in: cytosol [GO_REF:0000123]
   part of: ubiquinone biosynthetic process [GO_REF:0000123]
   provides input for step 14 (COQ6 activity) [GO_REF:0000123]
14. activity of COQ6 [GO_REF:0000123]
   hydron + dioxygen + 4-hydroxy-3-all-trans-hexaprenylbenzoate => water + 3-hexaprenyl-4,5-dihydroxybenzoate [GO_REF:0000123]
   occurs in: cytosol [GO_REF:0000123]
   part of: ubiquinone biosynthetic process [GO_REF:0000123]
   provides input for step 15 (COQ3 polyprenyldihydroxybenzoate methyltransferase activity) [GO_REF:0000123]
15. polyprenyldihydroxybenzoate methyltransferase activity, enabled by COQ3 [GO_REF:0000123]
   3-hexaprenyl-4,5-dihydroxybenzoate + S-adenosyl-L-methionine zwitterion => hydron + S-adenosyl-L-homocysteine zwitterion + 3-hexaprenyl-4-hydroxy-5-methoxybenzoate [GO_REF:0000123]
   occurs in: cytosol [GO_REF:0000123]
   part of: ubiquinone biosynthetic process [GO_REF:0000123]
   is causally upstream of step 17 (COQ6 activity) [GO_REF:0000123]
16. 
   hydron + 3-hexaprenyl-4-hydroxy-5-methoxybenzoate => 2-hexaprenyl-6-methoxyphenol + carbon dioxide [GO_REF:0000123]
   occurs in: cytosol [GO_REF:0000123]
   part of: ubiquinone biosynthetic process [GO_REF:0000123]
17. activity of COQ6 [GO_REF:0000123]
   2-hexaprenyl-6-methoxyphenol + hydron + dioxygen + NADPH(4-) => water + NADP(3-) + all-trans-6-methoxy-2-hexaprenylhydroquinone [GO_REF:0000123]
   occurs in: cytosol [GO_REF:0000123]
   part of: ubiquinone biosynthetic process [GO_REF:0000123]
   provides input for step 18 (COQ5 2-methoxy-6-polyprenyl-1,4-benzoquinol methyltransferase activity) [GO_REF:0000123]
18. 2-methoxy-6-polyprenyl-1,4-benzoquinol methyltransferase activity, enabled by COQ5 [GO_REF:0000123]
   S-adenosyl-L-methionine zwitterion + all-trans-6-methoxy-2-hexaprenylhydroquinone => hydron + S-adenosyl-L-homocysteine zwitterion + all-trans-5-methoxy-2-methyl-3-hexaprenylhydroquinone [GO_REF:0000123]
   occurs in: cytosol [GO_REF:0000123]
   part of: ubiquinone biosynthetic process [GO_REF:0000123]
   provides input for step 19 (CAT5 3-demethoxyubiquinol 3-hydroxylase activity) [GO_REF:0000123]
19. 3-demethoxyubiquinol 3-hydroxylase activity, enabled by CAT5 [GO_REF:0000123]
   dioxygen + chemical entity + all-trans-5-methoxy-2-methyl-3-hexaprenylhydroquinone => chemical entity + water + 3-demethylubiquinol-6 [GO_REF:0000123]
   occurs in: cytosol [GO_REF:0000123]
   part of: ubiquinone biosynthetic process [GO_REF:0000123]
   provides input for step 20 (COQ3 3-demethylubiquinol 3-O-methyltransferase activity) [GO_REF:0000123]
20. 3-demethylubiquinol 3-O-methyltransferase activity, enabled by COQ3 [GO_REF:0000123]
   S-adenosyl-L-methionine zwitterion + 3-demethylubiquinol-6 => hydron + ubiquinol-6 + S-adenosyl-L-homocysteine zwitterion [GO_REF:0000123]
   occurs in: cytosol [GO_REF:0000123]
   part of: ubiquinone biosynthetic process [GO_REF:0000123]

Gene products: BTS1, CAT5, COQ1, COQ2, COQ3, COQ5, COQ6, ERG20

Model: superpathway of ubiquinone biosynthesis